# Ptpn6 (protein tyrosine phosphatase, non-receptor type 6)

Organism: Rattus norvegicus
Source: PhosphoSitePlus regulatory sites

Modified sites with a known effect (2):
- Y538 phosphorylation: QRGQESEyGNITYPP | function: molecular association, regulation | protein binding: PIK3R1 (induced) | PMID 9452499
- Y543 phosphorylation: SEYGNITyPPALRSA | function: molecular association, regulation | protein binding: PIK3R1 (induced) | PMID 9452499

Protein type: EC 3.1.3.48; Motility/polarity/chemotaxis; PHOSPHATASE; Protein phosphatase, tyrosine (non-receptor)
UniProt: P81718
